Curated chemical-gene interactions, Comparative Toxicogenomics Database
Organism: Canis lupus familiaris

The compound results in increased activity of protein:
- PLCG1 (PMID 2001791)

Compound: 1-stearoyl-2-arachidonoylphosphatidic acid (MeSH C060203)
